MNXR177730: RXN0-6480.c

Reaction: a tRNA precursor with a 5' extension = ssRNAs + an uncharged tRNA
Not balanced or not checked.
EC numbers: 3.1.26.5 (ribonuclease P)

The same reaction in each source database:
- ModelSEED rxn26402 (RXN0-6480.c): CPD0-2354 = ssRNAs + tRNAs
- ModelSEED rxn26403 (RXN0-6480.p): CPD0-2354 = ssRNAs + tRNAs
